As shown in , compound 11 was synthesized from D-mannose (9, 16.5 g, 92 mmol) following a previously reported procedure with slight modifications
PMC2881590
